Organism: Streptococcus thermophilus (strain ATCC BAA-491 / LMD-9)

Sub-pathway: L-histidine from 5-phospho-alpha-D-ribose 1-diphosphate
Step 1 of 9: ATP phosphoribosyltransferase, gene hisG (STER_1205), UniProt Q03K77, EC 2.4.2.17
  1-(5-phospho-beta-D-ribosyl)-ATP + diphosphate = 5-phospho-alpha-D-ribose 1-diphosphate + ATP [RHEA:18473]
  Location: Cytoplasm
  Function: Catalyzes the condensation of ATP and 5-phosphoribose 1-diphosphate to form N'-(5'-phosphoribosyl)-ATP (PR-ATP). Has a crucial role in the pathway because the rate of histidine biosynthesis seems to be controlled primarily by regulation of HisG enzymatic activity.
  Evidence for the pathway: by sequence model
Step 1 of 9: ATP phosphoribosyltransferase regulatory subunit, gene hisZ (STER_1206), UniProt Q03K76
  Location: Cytoplasm
  Function: Required for the first step of histidine biosynthesis. May allow the feedback regulation of ATP phosphoribosyltransferase activity by histidine.
  Evidence for the pathway: by sequence model
Step 2 of 9: Phosphoribosyl-ATP pyrophosphatase, gene hisE (STER_1198), UniProt Q03K84, EC 3.6.1.31
  1-(5-phospho-beta-D-ribosyl)-ATP + H2O = 1-(5-phospho-beta-D-ribosyl)-5'-AMP + diphosphate + H(+) [RHEA:22828]
  Location: Cytoplasm
  Evidence for the pathway: by sequence model
Step 3 of 9: Phosphoribosyl-AMP cyclohydrolase, gene hisI (STER_1199), UniProt Q03K83, EC 3.5.4.19
  1-(5-phospho-beta-D-ribosyl)-5'-AMP + H2O = 1-(5-phospho-beta-D-ribosyl)-5-[(5-phospho-beta-D-ribosylamino)methylideneamino]imidazole-4-carboxamide [RHEA:20049]
  Cofactors: Mg(2+), Zn(2+)
  Location: Cytoplasm
  Function: Catalyzes the hydrolysis of the adenine ring of phosphoribosyl-AMP.
  Evidence for the pathway: by sequence model
Step 4 of 9: 1-(5-phosphoribosyl)-5-[(5-phosphoribosylamino)methylideneamino] imidazole-4-carboxamide isomerase, gene hisA (STER_1201), UniProt Q03K81, EC 5.3.1.16
  1-(5-phospho-beta-D-ribosyl)-5-[(5-phospho-beta-D-ribosylamino)methylideneamino]imidazole-4-carboxamide = 5-[(5-phospho-1-deoxy-D-ribulos-1-ylimino)methylamino]-1-(5-phospho-beta-D-ribosyl)imidazole-4-carboxamide [RHEA:15469]
  Location: Cytoplasm
  Evidence for the pathway: by sequence model
Step 6 of 9: Imidazoleglycerol-phosphate dehydratase, gene hisB (STER_1203), UniProt Q03K79, EC 4.2.1.19
  D-erythro-1-(imidazol-4-yl)glycerol 3-phosphate = 3-(imidazol-4-yl)-2-oxopropyl phosphate + H2O [RHEA:11040]
  Location: Cytoplasm
  Evidence for the pathway: by sequence model
Step 7 of 9: Histidinol-phosphate aminotransferase, gene hisC (STER_1207), UniProt Q03K75, EC 2.6.1.9
  L-histidinol phosphate + 2-oxoglutarate = 3-(imidazol-4-yl)-2-oxopropyl phosphate + L-glutamate [RHEA:23744]
  Cofactors: pyridoxal 5'-phosphate
  Evidence for the pathway: by sequence model

Pathway: L-histidine biosynthesis (amino-acid biosynthesis) in Streptococcus thermophilus (strain ATCC BAA-491 / LMD-9).
